NiaR regulon
Streptococcus suis 05ZYH33, RegPrecise 3

Biological process: NAD biosynthesis
Effector: Niacin
Regulator family: NiaR
Regulator locus tag: SSU05_2020
Regulog: NiaR - Streptococcaceae
Regulator type: Transcription factor
Regulation mode: repressor
Size: 1 genes in 1 operons
Method: comparative genomics reconstruction; positions are relative to the first gene's start codon

Regulated operons:
Operon niaX
  Site: TACAGGCGTCTTGACACCTGTA at -173 (score 5.8)
  niaX (SSU05_2019): Substrate-specific component NiaX of predicted niacin ECF transporter
